PCNA-MutS-alpha-MutL-alpha-DNA complex

Organism: Homo sapiens

Subunits:
DNA mismatch repair protein Mlh1 (MLH1, UniProt P40692). Heterodimerizes with PMS2 to form MutL alpha, a component of the post-replicative DNA mismatch repair system (MMR). DNA repair is initiated by MutS alpha (MSH2-MSH6) or MutS beta (MSH2-MSH6) binding to a dsDNA mismatch, then MutL alpha is recruited to the heteroduplex. Assembly of the MutL-MutS-heteroduplex ternary complex in presence of RFC and PCNA is sufficient to activate endonuclease activity of PMS2. It introduces single-strand breaks near the mismatch and thus generates new entry points for the exonuclease EXO1 to degrade the strand containing the mismatch. DNA methylation would prevent cleavage and therefore assure that only the newly mutated DNA strand is going to be corrected. MutL alpha (MLH1-PMS2) interacts physically with the clamp loader subunits of DNA polymerase III, suggesting that it may play a role to recruit the DNA polymerase III to the site of the MMR. Also implicated in DNA damage signaling, a process which induces cell cycle arrest and can lead to apoptosis in case of major DNA damages. Heterodimerizes with MLH3 to form MutL gamma which plays a role in meiosis.
DNA mismatch repair protein Msh2 (MSH2, UniProt P43246). Component of the post-replicative DNA mismatch repair system (MMR). Forms two different heterodimers: MutS alpha (MSH2-MSH6 heterodimer) and MutS beta (MSH2-MSH3 heterodimer) which binds to DNA mismatches thereby initiating DNA repair. When bound, heterodimers bend the DNA helix and shields approximately 20 base pairs. MutS alpha recognizes single base mismatches and dinucleotide insertion-deletion loops (IDL) in the DNA. MutS beta recognizes larger insertion-deletion loops up to 13 nucleotides long. After mismatch binding, MutS alpha or beta forms a ternary complex with the MutL alpha heterodimer, which is thought to be responsible for directing the downstream MMR events, including strand discrimination, excision, and resynthesis. ATP binding and hydrolysis play a pivotal role in mismatch repair functions. The ATPase activity associated with MutS alpha regulates binding similar to a molecular switch: mismatched DNA provokes ADP-->ATP exchange, resulting in a discernible conformational transition that converts MutS alpha into a sliding clamp capable of hydrolysis-independent diffusion along the DNA backbone. This transition is crucial for mismatch repair. MutS alpha may also play a role in DNA homologous recombination repair. In melanocytes may modulate both UV-B-induced cell cycle regulation and apoptosis.
DNA mismatch repair protein Msh6 (MSH6, UniProt P52701). Component of the post-replicative DNA mismatch repair system (MMR). Heterodimerizes with MSH2 to form MutS alpha, which binds to DNA mismatches thereby initiating DNA repair. When bound, MutS alpha bends the DNA helix and shields approximately 20 base pairs, and recognizes single base mismatches and dinucleotide insertion-deletion loops (IDL) in the DNA. After mismatch binding, forms a ternary complex with the MutL alpha heterodimer, which is thought to be responsible for directing the downstream MMR events, including strand discrimination, excision, and resynthesis. ATP binding and hydrolysis play a pivotal role in mismatch repair functions. The ATPase activity associated with MutS alpha regulates binding similar to a molecular switch: mismatched DNA provokes ADP-->ATP exchange, resulting in a discernible conformational transition that converts MutS alpha into a sliding clamp capable of hydrolysis-independent diffusion along the DNA backbone. This transition is crucial for mismatch repair. MutS alpha may also play a role in DNA homologous recombination repair. Recruited on chromatin in G1 and early S phase via its PWWP domain that specifically binds trimethylated 'Lys-36' of histone H3 (H3K36me3): early recruitment to chromatin to be replicated allowing a quick identification of mismatch repair to initiate the DNA mismatch repair reaction.
Proliferating cell nuclear antigen (PCNA, UniProt P12004)
Mismatch repair endonuclease PMS2 (PMS2, UniProt P54278), EC 3.1.-.-. Component of the post-replicative DNA mismatch repair system (MMR). Heterodimerizes with MLH1 to form MutL alpha. DNA repair is initiated by MutS alpha (MSH2-MSH6) or MutS beta (MSH2-MSH6) binding to a dsDNA mismatch, then MutL alpha is recruited to the heteroduplex. Assembly of the MutL-MutS-heteroduplex ternary complex in presence of RFC and PCNA is sufficient to activate endonuclease activity of PMS2. It introduces single-strand breaks near the mismatch and thus generates new entry points for the exonuclease EXO1 to degrade the strand containing the mismatch. DNA methylation would prevent cleavage and therefore assure that only the newly mutated DNA strand is going to be corrected. MutL alpha (MLH1-PMS2) interacts physically with the clamp loader subunits of DNA polymerase III, suggesting that it may play a role to recruit the DNA polymerase III to the site of the MMR. Also implicated in DNA damage signaling, a process which induces cell cycle arrest and can lead to apoptosis in case of major DNA damages.